Caption: PolyI:C enhances IgA production in the NALT via the TLR3-TICAM1 pathway. After the intranasal administration of an HA vaccine and polyI:C, CD103+ DCs incorporate polyI:C and are activated through the TLR3-TICAM1 pathway. CD103+ DCs express BAFF and APRIL to activate B cells. PolyI:C also induces Th2-type cytokines, including IL-4, IL-6, and IL-10, in a TLR3-dependent manner. Furthermore, polyI:C enhances the formation of germinal centers and the expression of the Aicda gene, coding AID protein. Th2-type cytokines and TGF-β signaling promote IgA class switching in the NALT. The secretory IgA produced is secreted to the nasal mucosa through the polymeric immunoglobulin receptor expressed on epithelial cells in the NALT. AID, activation-induced cytidine deaminase; BAFF, B-cell-activating factor; DC, dendritic cell; HA, hemagglutinin; TGF-β, transforming growth factor β; TLR, toll-like receptor.
Paper: Mucosal Immune Response in Nasal-Associated Lymphoid Tissue upon Intranasal Administration by Adjuvants. Hiromi Takaki, et al. J Innate Immun. 2018 Dec;10(5-6):515-521. PMC6784108, Fig. 2
Pathway figure: PolyI:C enhances IgA production in the NALT via the TLR3-TICAM1 pathway
